Organism: Homo sapiens
Source: PhosphoSitePlus kinase-substrate dataset
Notation: residue and position, then seven residues on each side, with modifiable residues in lower case

Substrates (1):
- MAPT (microtubule associated protein tau): S199 GDRsGyssPGsPGtP (in vivo and in vitro); S202 sGyssPGsPGtPGsR (in vivo and in vitro); S198 sGDRsGyssPGsPGt (in vivo and in vitro); T427 VDsPQLAtLADEVsA (in vitro); Y197 KsGDRsGyssPGsPG (in vitro); S422 GsIDMVDsPQLAtLA (in vivo and in vitro); S416 sNVsstGsIDMVDsP (in vitro)

Kinase: TTBK1 (tau tubulin kinase 1)
